(6E)-nerolidol (cpd38093) in ModelSEED biochemistry

formula C15H26O, charge 0; SMILES C=CC(C)(O)CC/C=C(\C)CCC=C(C)C; InChIKey FQTLCLSUCSAZDY-SDNWHVSQSA-N

Synonyms: (6E)-3,7,11-trimethyldodeca-1,6,10-trien-3-ol; (E)-3,7,11-trimethyldodeca-1,6,10-trien-3-ol; trans-nerolidol

MetaCyc E-nerolidol; ChEBI 141283

Formed in:
- H2O + Farnesyldiphosphate => PPi + (6E)-nerolidol (rxn54194)
- H2O + (2Z,6E)-Farnesyl diphosphate => PPi + (6E)-nerolidol (rxn56607)
Consumed in:
- O2 + Reduced flavin + (6E)-nerolidol <=> H2O + H+ + Flavin + (6E)-9-hydroxynerolidol (rxn59551)